A drug

Properties:
  Formula: C18H16Cl2N2O2
  Exact mass: 362.0589
  Mol weight: 363.23

Efficacy:
  Antianxiety

Pathways of the targets:
  Neuroactive ligand-receptor interaction (hsa04080)
  GABAergic synapse (hsa04727)

Metabolism:
  Enzyme: CYP3A4

Class:
  Neuropsychiatric agent
  DG01835  Benzodiazepine sedative-hypnotics
  DG01567  GABA-A receptor agonist
  DG01914  Anxiolytics, benzodiazepine derivatives
  Metabolizing enzyme substrate
  DG01633  CYP3A/CYP3A4 substrate
  DG02913  CYP3A4 substrate

The drug described above: Mexazolam (JAN/INN)
KEGG drug D01316
Also called: Melex (TN)

Classification:
  Anatomical Therapeutic Chemical (ATC) classification > N NERVOUS SYSTEM > N05 PSYCHOLEPTICS > N05B ANXIOLYTICS > N05BA Benzodiazepine derivatives > N05BA25 Mexazolam
  Therapeutic category of drugs in Japan > 1  Agents affecting nervous system and sensory organs > 11  Agents affecting central nervous system > 112  Hypnotics and sedatives, anxiolytics > 1124  Benzodiazepins
  Drug groups > Neuropsychiatric agent > DG01835  Benzodiazepine sedative-hypnotics
  Drug groups > Neuropsychiatric agent > DG01567  GABA-A receptor agonist
  Drug groups > Neuropsychiatric agent > DG01914  Anxiolytics, benzodiazepine derivatives
  Drug groups > Metabolizing enzyme substrate > DG01633  CYP3A/CYP3A4 substrate > DG02913  CYP3A4 substrate
  Target-based classification of drugs > Ion channels > Ligand-gated ion channels > GABA (ionotropic) > GABR
  Drug metabolizing enzymes and transporters [br08309.html] > Drug metabolizing enzymes

Comment:
  Benzodiazepine derivative
  Therapeutic category: 1124
  ATC code: N05BA25

Cross-references:
  CAS: 31868-18-5
  PubChem: 7848379
  ChEBI: 31842
  LigandBox: D01316
  NIKKAJI: J3.491F
